# Cysteine synthase A (cysK, b2414, UniProt P0ABK5); also called CSase A, O-acetylserine (thiol)-lyase A, OAS-TL A, O-acetylserine sulfhydrylase A, Sulfate starvation-induced protein 5, SSI5

Organism: Escherichia coli K-12 MG1655
EC: 2.5.1.47, 4.5.1.5
General function: Involved in cysteine biosynthetic process from serine
Specific function: O(3)-acetyl-L-serine + H(2)S = L-cysteine + acetate

## Reactions
O-Acetylserine + Thiosulfate + Thioredoxin + Hydrogen ion <=> L-Cysteine + Sulfite + Thioredoxin disulfide + Acetic acid

## Metabolites
2-Aminoacrylic acid; Acetic acid; Chloride; Hydrogen ion; Hydrogen selenide; Hydrogen sulfide; L-Cysteine; O-Acetylserine; S-Carboxymethyl-L-cysteine; Selenocysteine; Sulfite; Thioglycolate; Thioredoxin; Thiosulfate

## Gene Ontology
Function: binding; carbon-oxygen lyase activity; catalytic activity; cofactor binding; cysteine synthase activity; lyase activity; pyridoxal phosphate binding
Process: cellular amino acid and derivative metabolic process; cellular amino acid metabolic process; cellular metabolic process; cysteine biosynthetic process from serine; L-serine metabolic process; metabolic process; serine family amino acid metabolic process

## References
PMID 9278503, PMID 3290198, PMID 2457575, PMID 16738553, PMID 8506346, PMID 3062311, PMID 9298646, PMID 8774726, PMID 9205837